Type: protein
Organism: Homo sapiens

Targets:
- [this protein] up-regulates the quantity of pseudouridine (small molecule) by chemical modification. PMID 20722631
- [this protein] down-regulates the quantity of pseudouridine 5'-phosphate(2-) (small molecule) by chemical modification. PMID 20722631
- [this protein] down-regulates the quantity of water (small molecule) by chemical modification. PMID 20722631

Regulator: PUDP
Identifier: Q08623
Protein name: Pseudouridine-5'-phosphatase